Pathway figure: Core genes involved in the promotion of depression in patients with ovarian cancer
Paper: PMC6865084
Text mining of the figure suggests these Homo sapiens genes: PLAT, PNOC, CXCL12, FOSB, SERPINE1, JUNB, ZFP36, SPARC, JUND, CCL2, FOS, COL3A1, EGR1, ATF3, PLOD2, DUSP1, LUM, DCN, TIMP3, PRELP, DUSP6, CHPT1, KLC1, CTSE, CST3, TMEM176A, PLA2G7, SERPING1, SMARCA4, CTSB
